Ortholog: Intestiviridae Dda-like helicase
KEGG ortholog K26881
